RHEA:80591: leukotriene A4 + H2O = (5S,6R)-dihydroxy-(7E,9E,11Z,14Z)-eicosatetraenoate

Left side:
- leukotriene A4 [leukotriene A4(1−)]: CHEBI:57463; formula C20H29O3, charge -1; SMILES CCCCC/C=C\C/C=C\C=C\C=C\[C@@H]1O[C@H]1CCCC(=O)[O-]
- H2O [water]: CHEBI:15377; formula H2O, charge 0; SMILES O
Right side:
- (5S,6R)-dihydroxy-(7E,9E,11Z,14Z)-eicosatetraenoate [(5S,6R)-dihydroxy-(7E,9E,11Z,14Z)-icosatetraenoate]: CHEBI:137542; formula C20H31O4, charge -1; SMILES CCCCC/C=C\C/C=C\C=C\C=C\[C@@H](O)[C@@H](O)CCCC(=O)[O-]
Reaction SMILES (left to right): CCCCC/C=C\C/C=C\C=C\C=C\[C@@H]1O[C@H]1CCCC(=O)[O-].[H]O[H]>>CCCCC/C=C\C/C=C\C=C\C=C\[C@@H](O)[C@@H](O)CCCC(=O)[O-]
Status: approved, chemically balanced.
Gene Ontology function: GO:0004301 epoxide hydrolase activity
Cross-references: MetaCyc RXN-23006
Specific form of: an epoxide + H2O = an ethanediol (RHEA:19037)

Literature: PMID:2829972, PMID:3009453
